# L-arabinose isomerase
EC 5.3.1.4
Class: Isomerases > Intramolecular oxidoreductases > Interconverting aldoses and ketoses, and related compounds
Systematic name: beta-L-arabinopyranose aldose-ketose-isomerase
Also called: L-arabinose ketol-isomerase; araA (gene name)

[Reaction]
beta-L-arabinopyranose = L-ribulose

[Reactions in KEGG]
L-Arabinose <=> L-Ribulose (R01761)
D-Galactose <=> D-Tagatose (R13545)
beta-L-Arabinopyranose <=> L-Ribulose (R12991)

[Substrates]
beta-L-arabinopyranose

[Products]
L-ribulose

[Pathways]
Pentose and glucuronate interconversions (map00040)
Galactose metabolism (map00052)
Metabolic pathways (map01100)

[Comment]
Requires a divalent metal ion (the enzyme from the bacterium Escherichia coli prefers Mn2+) [2]. The enzyme binds beta-L-arabinopyranose [4] and catalyses ring opening to generate a form of open-chain conformation that facilitates the isomerization reaction, which proceeds via an ene-diol mechanism [6]. The enzyme can also convert alpha-D-galactose to D-tagatose with lower efficiency [5].

[Orthologs]
L-arabinose isomerase (araA, K01804): E. coli araA

[History]
EC 5.3.1.4 created 1961, modified 2022

[References]
HEATH EC et al. Pentose fermentation by Lactobacillus plantarum. II. L-arabinose isomerase. J Biol Chem 231:1031-7 (1958) PMID:13539034
Patrick JW and Lee N. Purification and properties of an L-arabinose isomerase from Escherichia coli. J Biol Chem 243:4312-8 (1968) PMID:4878429
Nakamatu T and Yamanaka K. Crystallization and properties of L-arabinose isomerase from Lactobacillus gayonii. Biochim Biophys Acta 178:156-65 (1969) PMID:5773448
Schray KJ and Rose IA. Anomeric specificity and mechanism of two pentose isomerases. Biochemistry 10:1058-62 (1971) PMID:5550812
Cheetham PSJ and Wootton AN. Bioconversion of D-galactose into D-tagatose. Enzyme and Microbial Technology 15:105-108 (1993)
Banerjee S et al. The evolution of sugar isomerases. Protein Eng 8:1189-95 (1995) PMID:8869631
Manjasetty BA and Chance MR. Crystal structure of Escherichia coli L-arabinose isomerase (ECAI), the putative  target of biological tagatose production. J Mol Biol 360:297-309 (2006) PMID:16756997
